PSMG1 (proteasome (prosome, macropain) assembly chaperone 1)
Signalling relations curated in SPIKE. Organism: Homo sapiens.

Upstream: MYC activates (+) PSMG1 by transcription regulation. MYC putative target genes [Zeller 2006, PMID 17093053]